Subunit: MATN3
Organism: Homo sapiens

Complexes listed under this subunit:
Matrilin-3 complex: MATN3 x4 [ComplexPortal; PMID 10660556, 10367731, 9651330, 14755292, 29310791, 15075323]